Pathway: isopentenyl diphosphate biosynthesis via mevalonate pathway
Organism: Thermococcus onnurineus (strain NA1)

Class: Isoprenoid biosynthesis

Member: Phosphomevalonate dehydratase small subunit, gene TON_0513, UniProt B6YU58, EC 4.2.1.182
  (R)-5-phosphomevalonate => (2E)-3-methyl-5-phosphooxypent-2-enoate + H2O [RHEA:78975]
  Function: Component of a hydro-lyase that catalyzes the dehydration of mevalonate 5-phosphate (MVA5P) to form trans-anhydromevalonate 5-phosphate (tAHMP). Involved in the archaeal mevalonate (MVA) pathway, which provides fundamental precursors for isoprenoid biosynthesis, such as isopentenyl diphosphate (IPP) and dimethylallyl diphosphate (DMAPP).
  Evidence for the pathway: by sequence model

Sub-pathway: isopentenyl diphosphate from (R)-mevalonate
Step 1 of 3: Mevalonate kinase, gene mvk (TON_0133), UniProt B6YST1, EC 2.7.1.36
  (R)-mevalonate + ATP = (R)-5-phosphomevalonate + ADP + H(+) [RHEA:17065]
  Cofactors: Mg(2+)
  Location: Cytoplasm
  Function: Catalyzes the phosphorylation of (R)-mevalonate (MVA) to (R)-mevalonate 5-phosphate (MVAP). Functions in the mevalonate (MVA) pathway leading to isopentenyl diphosphate (IPP), a key precursor for the biosynthesis of isoprenoid compounds such as archaeal membrane lipids.
  Evidence for the pathway: by sequence model
